Reaction: CDPcholine + Rab35-GDP <-> CMP + O-Phosphocholine-Rab35-GDP (SABIO-RK)

Legionella pneumophila: Phosphotransferases with an alcohol group as acceptor (EC 2.7.1), RAB35 (Q15286), ankX (Q5ZXN6). Source: Reversible phosphocholination of Rab proteins by Legionella pneumophila effector proteins (PMID 22307087).
  - Rab35-GDP + CDPcholine => O-Phosphocholine-Rab35-GDP + CMP; recombinant; pH 7.5, 25 °C; kcat 0.025 s^-1, kcat/Km(Rab35-GDP) 6.3e+04 M^-1 s^-1, concentration(unknown compound) 4e-07 M, concentration(CDPcholine) 0.001 M, concentration(Rab35-GDP) 1e-05 M